Egtazic Acid
Caenorhabditis elegans, Comparative Toxicogenomics Database, MeSH D004533

Interactions in context:
- Egtazic Acid inhibits the reaction [Oxygen deficiency results in increased expression of HSP-16.1 mRNA] (PMID 23229554)
